Riboflavin biosynthesis in Blochmanniella floridana

Class: Cofactor biosynthesis

Sub-pathway: 2-hydroxy-3-oxobutyl phosphate from D-ribulose 5-phosphate
Step 1 of 1: 3,4-dihydroxy-2-butanone 4-phosphate synthase, gene ribB (Bfl065), UniProt Q7VQQ4, EC 4.1.99.12
  D-ribulose 5-phosphate = (2S)-2-hydroxy-3-oxobutyl phosphate + formate + H(+) [RHEA:18457]
  Cofactors: Mg(2+), Mn(2+)
  Function: Catalyzes the conversion of D-ribulose 5-phosphate to formate and 3,4-dihydroxy-2-butanone 4-phosphate.
  Evidence for the pathway: by sequence model

Sub-pathway: 5-amino-6-(D-ribitylamino)uracil from GTP
Step 1 of 4: GTP cyclohydrolase-2, gene ribA (Bfl425), UniProt Q7VR05, EC 3.5.4.25
  GTP + 4 H2O = 2,5-diamino-6-hydroxy-4-(5-phosphoribosylamino)-pyrimidine + formate + 2 phosphate + 3 H(+) [RHEA:23704]
  Cofactors: Zn(2+)
  Function: Catalyzes the conversion of GTP to 2,5-diamino-6-ribosylamino-4(3H)-pyrimidinone 5'-phosphate (DARP), formate and pyrophosphate.
  Evidence for the pathway: by sequence model

Sub-pathway: riboflavin from 2-hydroxy-3-oxobutyl phosphate and 5-amino-6-(D-ribitylamino)uracil
Step 1 of 2: 6,7-dimethyl-8-ribityllumazine synthase, gene ribH (Bfl235), UniProt Q7VRI2, EC 2.5.1.78
  (2S)-2-hydroxy-3-oxobutyl phosphate + 5-amino-6-(D-ribitylamino)uracil = 6,7-dimethyl-8-(1-D-ribityl)lumazine + phosphate + 2 H2O + H(+) [RHEA:26152]
  Function: Catalyzes the formation of 6,7-dimethyl-8-ribityllumazine by condensation of 5-amino-6-(D-ribitylamino)uracil with 3,4-dihydroxy-2-butanone 4-phosphate. This is the penultimate step in the biosynthesis of riboflavin.
  Evidence for the pathway: by sequence model
